Candidate Homo sapiens genes, from OCR of the figure and alias matching: LZTR1, MVP, TLR8, TLR3, TLR7, IL6, MYD88, STAT2, STAT1, IRF7, IRF3, JAK1, CD4
Candidate Mus musculus genes, from OCR of the figure and alias matching: Mv, Mvp, Tlr8, Tlr3, Tlr7, gp, Il6, Myd88, Ifna, Stat2, Stat1, Irf7, Irf3, Jak1, Cd4, Irf9

Caption: Immune evasion by NSVs. The IFN response is the primary antiviral pathway activated following virus infection. NSVs are detected by intracellular PRRs such as RIG-1 and mda5 in the cytoplasm or TLR3/7/8 in the endosomal compartment via interactions with viral RNA []. Signalling cascades involving MAVS (for RIG-I and mda5) or TRIF/MyD88 (for TLRs) result in the activation of the kinases IKKα/β/ε and TBK1 that subsequently activate the latent transcription factors IRF3, IRF7, and NFκB via phosphorylation []. These transcription factors promote the expression and secretion of proinflammatory and antiviral cytokines (TNFα, IL-6, and IFNα/β) []. IFNs signal in an autocrine and paracrine manner by binding to the IFNα/β receptor (IFNAR), resulting in the activation of the ISGF3 complex (STAT1, STAT2, and IRF9) through phosphorylation of STAT1 and STAT2 by IFNAR-associated kinases JAK1 and TYK2 []. ISGF3 then promotes the expression of antiviral genes []. Innate and adaptive immune cells, as well as inflammation and autophagy, which additionally contribute to viral clearance, are also depicted. Targeting of the antiviral immune response by NSVs, and the viral proteins involved if known, are indicated [,,,,,,,,,,,,,,,,,,].
Paper: Investigating the Interaction between Negative Strand RNA Viruses and Their Hosts for Enhanced Vaccine Development and Production. Kostlend Mara, et al. Vaccines (Basel). 2021 Jan;9(1):59. PMC7830660, F1
Pathway figure: Immune evasion by NSVs
